peroxin-11A
KEGG ortholog K13351
Symbol: PEX11A

[Pathways]
Peroxisome (map04146)

[Functional classification]
KEGG Orthology (KO) > Brite Hierarchies > Protein families: signaling and cellular processes > Transporters
Transporters > Other transporters > Pores ion channels

[Genes in model organisms]
Homo sapiens (human): PEX11A
Mus musculus (house mouse): Pex11a
Rattus norvegicus (rat): Pex11a
Danio rerio (zebrafish): pex11a

[Cross-references]
TC: 1.A.101.1 3.A.20.1.1

[References]
Li X et al. PEX11alpha is required for peroxisome proliferation in response to 4-phenylbutyrate but is dispensable for peroxisome proliferator-activated receptor alpha-mediated peroxisome proliferation. Mol Cell Biol 22:8226-40 (2002) doi:10.1128/MCB.22.23.8226-8240.2002
